Glycerophospholipid metabolism in Klebsiella variicola (strain 342) (Klebsiella pneumoniae)

Class: Membrane lipid metabolism

Member: Glycerol-3-phosphate dehydrogenase [NAD(P)+], gene gpsA (KPK_0143), UniProt B5XTJ2, EC 1.1.1.94
  dihydroxyacetone phosphate + NADH + H(+) => sn-glycerol 3-phosphate + NAD(+) [RHEA:11092]
  dihydroxyacetone phosphate + NADPH + H(+) => sn-glycerol 3-phosphate + NADP(+) [RHEA:11096]
  Location: Cytoplasm
  Evidence for the pathway: by sequence model
